Organism: Shewanella sp. (strain MR-4)

Sub-pathway: UMP from uracil
Step 1 of 1: Uracil phosphoribosyltransferase, gene upp (Shewmr4_2379), UniProt Q0HHL7, EC 2.4.2.9
  UMP + diphosphate = 5-phospho-alpha-D-ribose 1-diphosphate + uracil [RHEA:13017]
  Cofactors: Mg(2+)
  Regulation: Allosterically activated by GTP.
  Function: Catalyzes the conversion of uracil and 5-phospho-alpha-D-ribose 1-diphosphate (PRPP) to UMP and diphosphate.
  Evidence for the pathway: by sequence model

Sub-pathway: UMP from uridine
Step 1 of 1: Uridine kinase, gene udk (Shewmr4_1657), UniProt Q0HJN4, EC 2.7.1.48
  uridine + ATP = UMP + ADP + H(+) [RHEA:16825]
  cytidine + ATP = CMP + ADP + H(+) [RHEA:24674]
  Location: Cytoplasm
  Evidence for the pathway: by sequence model

Pathway: UMP biosynthesis via salvage pathway (pyrimidine metabolism) in Shewanella sp. (strain MR-4).
